A glycan

[Properties]
Mass: 1235.1
Composition: (Gal)4 (Glc)1 (GlcNAc)2

Name of this glycan: (Gal)4 (Glc)1 (GlcNAc)2
KEGG glycan G05677

[Cross-references]
CCSD
GlyTouCan: G00274WK
JCGGDB: JCGG-STR011838
